aroclor 1242
Leptuca pugilator, Comparative Toxicogenomics Database, MeSH C027423

Aroclor 1242 results in decreased activity of protein:
- CTBS (PMID 10051369)
